Reaction: 4-nitrophenyl phosphate (MNXM3867) [side 1] = 4-nitrophenyl phosphate (MNXM3867) [side 2]
Mass and charge balanced. Transport between compartments.
Compounds:
- 4-nitrophenyl phosphate (MNXM3867; chebi:61146), C6H4NO6P, charge -2, SMILES O=[N+]([O-])C1=CC=C(OP(=O)([O-])[O-])C=C1

The same reaction in each source database:
- BiGG: 4-nitrophenyl phosphate(2-) [model boundary] = 4-nitrophenyl phosphate(2-) [extracellular]

Names: Exchange of 4-nitrophenyl phosphate(2-)

Source identifiers: BiGG EX_HC01104_e
MetaNetX MNXR142886
